Vitamin D metabolism in Homo sapiens
Subsystem of Recon 2, a genome-scale metabolic model of Homo sapiens, version 2.04. It holds 29 reactions and 3 genes.

1. Previtamin D3 formation (PVD3)
   cholesta-5,7-dien-3beta-ol <-> Previtamin D3  (cytosol)
   Evidence: PMID 6281884
   Note: This reaction takes place in skin and needs UV 290-305. based on Vitamins, G.F.M. Ball,2004, Blackwell publishing, 1st ed (book) pg.194 IT

2. Lumisterol 3 formation (LS3)
   Previtamin D3 <-> Lumisterol 3  (cytosol)
   Evidence: PMID 6281884
   Note: This reaction takes place in skin and needs UV 290-305. based on Vitamins, G.F.M. Ball,2004, Blackwell publishing, 1st ed (book) pg.194 IT

3. Tachysterol 3 formation (TS3)
   Previtamin D3 <-> Tachysterol 3  (cytosol)
   Evidence: PMID 6281884
   Note: This reaction takes place in skin and needs UV 290-305. based on Vitamins, G.F.M. Ball,2004, Blackwell publishing, 1st ed (book) pg.194 IT

4. Vitamin D3 formation (VD3)
   Previtamin D3 <-> calciol  (cytosol)
   Evidence: PMID 8392061
   Note: This reaction takes place in skin and needs body temperature based on Vitamins, G.F.M. Ball,2004, Blackwell publishing, 1st ed (book) pg.194 IT

5. RE1303 (RE1303C)
   O2 + H+ + NADPH + calciol -> H2O + calcidiol + NADP+  (cytosol)
   Evidence: PMID 7937829

6. RE1308 (RE1308C)
   O2 + H+ + calcidiol + NADPH -> H2O + NADP+ + 23S,25-dihydroxyvitamin D3  (cytosol)
   Evidence: PMID 11012668

7. RE1309 (RE1309C)
   O2 + H+ + NADH + 23S,25-dihydroxyvitamin D3 -> H2O + NAD+ + 23S,25,26-trihydroxyvitamin D3  (cytosol)
   Evidence: PMID 11012668

8. RE1310 (RE1310C)
   O2 + 23S,25,26-trihydroxyvitamin D3 -> Hydrogen peroxide + 25-hydroxyvitamin D3-26,23-lactol  (cytosol)
   Evidence: PMID 11012668

9. RE1311 (RE1311C)
   O2 + 25-hydroxyvitamin D3-26,23-lactol -> Hydrogen peroxide + 25-hydroxyvitamin D3-26,23-lactone  (cytosol)
   Evidence: PMID 11012668

10. RE2240 (RE2240C), EC 1.14.13.126
   O2 + H+ + calcidiol + NADPH -> H2O + (24R)-24,25-dihydroxycalciol + NADP+  (cytosol)
   Evidence: PMID 12466393, 12485911

11. 1-alpha hydroxylation of 25-hydroxy vitamin D (25HVITD3c)
   O2 + H+ + calcidiol + NADPH -> H2O + NADP+ + calcitriol  (cytosol)
   Genes: CYP27B1
   Evidence: PMID 15208365, 11158062, 19667168, 14585316
   Note: intestine has been shown to be aonther extra renal site for Vit D production. Vit D has potential to check malignancies in the caco-2 cells. 25-hydroxy D3 can also undergo oxidation to produce 1,23 di-hydroxyD3. subcellular localization is mentioned as both mitochondrial and cytosolic. 1,25-dihydroxy-vitamin D helps in maintaining normal epithemium, proliferation and growth and prevents colon cancer (PMID: 19667168, PMID: 14585316).

12. Vitamin D-25-hydroxylase (D2) (VITD2Hm)
   H+ + NADPH + O2 + vitamin D2 -> H2O + NADP+ + 25-Hydroxyvitamin D2  (mitochondrion)
   Genes: CYP27A1
   Evidence: PMID 7690968
   Note: based on Vitamins, G.F.M. Ball,2004, Blackwell publishing, 1st ed (book) pg.196 IT

13. 24R-Vitamin D-25-hydroxylase (D2) (24_25VITD2Hm)
   H+ + NADPH + O2 + 25-Hydroxyvitamin D2 -> 24R,25-Dihyoxyvitamin D2 + H2O + NADP+  (mitochondrion)
   Genes: CYP24A1
   Evidence: PMID 15358094, 8266831
   Note: based on Vitamins, G.F.M. Ball,2004, Blackwell publishing, 1st ed (book) pg.196 IT

14. 1-alpha-Vitamin D-24,25-hydroxylase (D2) (1a_24_25VITD2Hm)
   24R,25-Dihyoxyvitamin D2 + H+ + NADPH + O2 -> 1-alpha,24R,25-Trihydroxyvitamin D2 + H2O + NADP+  (mitochondrion)
   Evidence: PMID 6974773

15. 1-alpha-Vitamin D-25-hydroxylase (D2) (25VITD2Hm)
   H+ + NADPH + O2 + 25-Hydroxyvitamin D2 -> H2O + NADP+ + 1-alpha,25-Dihydroxyvitamin D2  (mitochondrion)
   Genes: CYP27B1
   Evidence: PMID 14671156, 9333115
   Note: based on Vitamins, G.F.M. Ball,2004, Blackwell publishing, 1st ed (book) pg.196 IT

16. 1-alpha,24R,25-Vitamin D-hydroxylase (D2) (1a_25VITD2Hm)
   H+ + NADPH + O2 + 1-alpha,25-Dihydroxyvitamin D2 -> 1-alpha,24R,25-Trihydroxyvitamin D2 + H2O + NADP+  (mitochondrion)
   Evidence: PMID 6974773

17. Vitamin D-25-hydroxylase (D3) (VITD3Hm), EC 1.14.13.159
   H+ + NADPH + O2 + calciol -> H2O + NADP+ + calcidiol  (mitochondrion)
   Genes: CYP27A1
   Evidence: PMID 7690968
   Note: based on Vitamins, G.F.M. Ball,2004, Blackwell publishing, 1st ed (book) pg.196 IT; RE1303M

18. 24R-Vitamin D-25-hydroxylase (D3) (24_25VITD3Hm), EC 1.14.13.126
   H+ + NADPH + O2 + calcidiol -> H2O + NADP+ + (24R)-24,25-dihydroxycalciol  (mitochondrion)
   Genes: CYP24A1
   Evidence: PMID 15358094, 8266831
   Note: based on Vitamins, G.F.M. Ball,2004, Blackwell publishing, 1st ed (book) pg.196 IT; RE2240M

19. 1-alpha-Vitamin D-24,25-hydroxylase (D3) (1a_24_25VITD3Hm)
   H+ + NADPH + O2 + (24R)-24,25-dihydroxycalciol -> H2O + NADP+ + calcitetrol  (mitochondrion)
   Evidence: PMID 15574355

20. RE1309 (RE1309M)
   H+ + O2 + (24R)-24,25-dihydroxycalciol + NADH -> H2O + NAD+ + 23S,25,26-trihydroxyvitamin D3  (mitochondrion)
   Genes: CYP24A1
   Evidence: PMID 11012668

21. RE1310 (RE1310M)
   O2 + 23S,25,26-trihydroxyvitamin D3 -> Hydrogen peroxide + 25-hydroxyvitamin D3-26,23-lactol  (mitochondrion)
   Genes: CYP24A1
   Evidence: PMID 11012668

22. RE1311 (RE1311M)
   O2 + 25-hydroxyvitamin D3-26,23-lactol -> Hydrogen peroxide + 25-hydroxyvitamin D3-26,23-lactone  (mitochondrion)
   Genes: CYP24A1
   Evidence: PMID 11012668

23. 1-alpha-Vitamin D-25-hydroxylase (D3) (25VITD3Hm)
   H+ + NADPH + O2 + calcidiol -> H2O + NADP+ + calcitriol  (mitochondrion)
   Genes: CYP27B1
   Evidence: PMID 14671156, 9333115
   Note: based on Vitamins, G.F.M. Ball,2004, Blackwell publishing, 1st ed (book) pg.196 IT

24. 1-alpha,24R,25-Vitamin D-hydroxylase (D3) (1a_25VITD3Hm)
   H+ + NADPH + O2 + calcitriol -> H2O + NADP+ + calcitetrol  (mitochondrion)
   Evidence: PMID 15574355

25. RE1308 (RE1308M)
   H+ + NADPH + O2 + calcidiol -> H2O + NADP+ + 23S,25-dihydroxyvitamin D3  (mitochondrion)
   Genes: CYP24A1
   Evidence: PMID 11012668

26. RE2975 (RE2975C)
   O2 + H+ + NADPH + 24-oxo-1alpha,25-dihydroxyvitamin D3 -> H2O + NADP+ + 24-oxo-1alpha,23,25-trihydroxyvitamin D3  (cytosol)
   Evidence: PMID 11012668

27. RE2975 (RE2975M)
   H+ + NADPH + O2 + 24-oxo-1alpha,25-dihydroxyvitamin D3 -> H2O + NADP+ + 24-oxo-1alpha,23,25-trihydroxyvitamin D3  (mitochondrion)
   Genes: CYP24A1
   Evidence: PMID 11012668

28. RE3144 (RE3144C)
   O2 + NADPH + 24,25,26,27-tetranor-23-oxo-hydroxyvitamin D3 -> H2O + NADP+ + 1alpha-hydroxy-23-carboxy-24,25,26,27-tetranorvitamin D3  (cytosol)
   Evidence: PMID 11012668

29. RE3144 (RE3144M)
   NADPH + O2 + 24,25,26,27-tetranor-23-oxo-hydroxyvitamin D3 -> H2O + NADP+ + 1alpha-hydroxy-23-carboxy-24,25,26,27-tetranorvitamin D3  (mitochondrion)
   Genes: CYP24A1
   Evidence: PMID 11012668